MNXR153968: reaction in the MetaNetX namespace

Reaction: 3-methoxy-acetaminophen [side 1] = 3-methoxy-acetaminophen [side 2]
Mass and charge balanced. Transport between compartments.
Compounds:
- 3-methoxy-acetaminophen (MNXM1091856; biggM:3meacmp)

The same reaction in each source database:
- BiGG 3MEACMPitr: 3-methoxy-acetaminophen [endoplasmic reticulum] = 3-methoxy-acetaminophen [cytosol]
